Regulon: ArgR regulon
Species: Lactobacillus salivarius subsp. salivarius UCC118
Database: RegPrecise 3
Biological process: Arginine degradation; Arginine biosynthesis
Effector: Arginine
Regulator family: ArgR
Regulator locus tag: LSL_0233, LSL_0538
Regulog: ArgR - Lactobacillaceae
Regulator type: Transcription factor
Regulation mode: repressor, activator
Size: 4 genes in 2 operons
Method: comparative genomics reconstruction; positions are relative to the first gene's start codon

Regulated operons:
Operon artPQ-artM
  Sites: GTTACATAAATATATTTT at -162 (score 3.5); CTTGCATAAATAAACAAT at -82 (score 4.3)
  artPQ (LSL_1541): Arginine ABC transporter, substrate-binding and permease protein
  artM (LSL_1540): Arginine ABC transporter, ATP-binding protein
Operon argG-argH
  Site: AATGAATAGATTATGAAT at -47 (score 3.5)
  argG (LSL_0306): Argininosuccinate synthase (EC 6.3.4.5)
  argH (LSL_0305): Argininosuccinate lyase (EC 4.3.2.1)
